Clec4e (MGI:MGI:1861232)
Organism: Mus musculus
Type: Gene Ontology causal activity model

Annotated activities:
- Clec4e acts causally upstream of or within defense response to bacterium [mutant phenotype: PMID 23602766]
- Clec4e acts causally upstream of or within T cell differentiation involved in immune response [mutant phenotype: PMID 23602766]
- Clec4e acts causally upstream of or within Fc-gamma receptor signaling pathway [direct assay: PMID 23602766]
- Clec4e acts causally upstream of or within innate immune response [mutant phenotype: PMID 23602766]